MNXR102814: Phosphatidylinositol-4-phosphate 4-phosphatase (C18:2,C16:0)

Reaction: 1-Phosphatidyl-1D-myo-inositol 4-phosphate (homo sapiens, C18:2, C16:0) (MNXM146481) + H2O (WATER) = Phosphatidylinositol (homo sapiens, C18:2, C16:0) (MNXM147285) + phosphate (MNXM9)
Not balanced or not checked.
Compounds:
- 1-Phosphatidyl-1D-myo-inositol 4-phosphate (homo sapiens, C18:2, C16:0) (MNXM146481; biggM:pail4p_hs_18_2_16_0)
- H2O (WATER; mnx:WATER), H2O, charge 0, SMILES [H]O[H]
- Phosphatidylinositol (homo sapiens, C18:2, C16:0) (MNXM147285; biggM:pail_hs_18_2_16_0)
- phosphate (MNXM9; chebi:43474), HO4P, charge -2, SMILES [H]OP(=O)([O-])[O-]

The same reaction in each source database:
- BiGG PI4PP_18_2_16_0 (Phosphatidylinositol-4-phosphate 4-phosphatase (C18:2,C16:0)): Phosphate + Phosphatidylinositol (homo sapiens, C18:2, C16:0) = H2O H2O + 1-Phosphatidyl-1D-myo-inositol 4-phosphate (homo sapiens, C18:2, C16:0)
